SynGO synapse annotation of dor
Organism: Drosophila melanogaster
Type: Gene Ontology causal activity model
Rationale: Figure 3A-D: The mEJC amplitudes in both dor35 and dor36 mutants (orange) were larger compared with controls and were rescued by restoring the expression of Dor ubiquitously (daGAL4; green). Figure 3F: The quantal content (EJC/mEJC) in dor mutants is reduced compared with controls suggesting that in dor mutants, fewer vesicles fuse with the synaptic membrane upon nerve stimulation. Figure S2B: Quantification of synaptic vesicle diameter using transmission EM (TEM) of dor35 and dor36 mutant synaptic boutons does not reveal a difference in mean synaptic vesicle size compared with controls indicating that the effect on mEJCs is not due to larger vesicles that harbour more neurotransmitters. To test whether fewer vesicles fuse upon stimulation in dor mutants, FM 1-43 dye labelling of NMJ nerve terminal was done to trace new vesicles that are trafficked from plasma membrane. Figure 3G-H: dor mutants internalize less dye and the effect was rescued by restoring the expression of Dor ubiquitously (GAL4 ; green) or presynaptically (vGlutGAL4; purple). Figure S2B-D: Synaptic vesicle number, the presence of endocytic intermediates, and the number of vesicles tethered at presynaptic release sites were not different in dor mutants. Figure 3I-J: RRP is ~30% smaller in dor mutants compared with controls suggesting the defect in quantal content observed in dor mutants may be attributed, at least in part, to a smaller RRP. The paper demonstrates that dor (VPS18) plays a role in endosomal trafficking of synaptic vesicles. Due to a lack of such ontology term, the parent term "regulation of synaptic vesicle cycle" was used.. Experimental description: The dor stocks were obtained from the Bloomington Stock Center Indiana (BL) or from Vienna Drosophila RNAi Centre. The dor levels in the mutants were tested via immunoblotting experiment (Figure 1D)

Annotated activities:
1. activity of dor [PMID 25422373]
   part of: regulation of synaptic vesicle cycle (occurs in neuromuscular junction) [PMID 25422373]

Gene products: dor